Organism: Candida parapsilosis CDC317
Source: YEASTRACT+ (part 1 of 2)
Targets: 3218 genes: 0 with DNA binding evidence, 3218 with expression evidence, 0 with both
Sign: positive means that the factor raises the gene's expression

RNA-seq analysis - WT vs TF Deletion (indirect evidence; PMID 39448588). Strain CLIB214. Condition: Grown overnight in YPD (1% yeast extract, 2% peptone, 2% glucose) at 30 °C, diluted to A600 0.2 in Synthetic Complete with 0.2% complete amino acids mix (SC + AA), cultured to A600 1–1.5, then shifted to SC + AA – cysteine/methionine for 2 h. Transcription factor gene deletion. Genes negatively regulated (1695):
5S-rRNA, ACO1, AIP2, ALD5, ALS1, AOX2, APE3, ARG1, ARO2, ARO3, ARO4, ATC1, ATF1, ATP6, BAT21, BAT22, CAT8, COF1, COX15, COX4, CPA1, CPA2, CPAR2_100030, CPAR2_100040, CPAR2_100060,
CPAR2_100100, CPAR2_100160, CPAR2_100190, CPAR2_100210, CPAR2_100420, CPAR2_100440, CPAR2_100490, CPAR2_100590, CPAR2_100650, CPAR2_100690, CPAR2_100730, CPAR2_100750, CPAR2_100770, CPAR2_100780, CPAR2_100850.1, CPAR2_100960, CPAR2_100970, CPAR2_100990, CPAR2_101010, CPAR2_101070, CPAR2_101080, CPAR2_101090, CPAR2_101170, CPAR2_101200, CPAR2_101260,
CPAR2_101300, CPAR2_101400, CPAR2_101410, CPAR2_101520, CPAR2_101540, CPAR2_101560, CPAR2_101570, CPAR2_101630, CPAR2_101670, CPAR2_101680, CPAR2_101710, CPAR2_101770, CPAR2_101780, CPAR2_101800, CPAR2_101810, CPAR2_101820, CPAR2_101830, CPAR2_101890, CPAR2_101920, CPAR2_102020, CPAR2_102040, CPAR2_102070, CPAR2_102080, CPAR2_102120, CPAR2_102130,
CPAR2_102150, CPAR2_102200, CPAR2_102230, CPAR2_102250, CPAR2_102260, CPAR2_102350, CPAR2_102360, CPAR2_102460, CPAR2_102470, CPAR2_102490, CPAR2_102560, CPAR2_102600, CPAR2_102640, CPAR2_102660, CPAR2_102670, CPAR2_102680, CPAR2_102700, CPAR2_102720, CPAR2_102730, CPAR2_102770, CPAR2_102780, CPAR2_102810, CPAR2_102830, CPAR2_102860, CPAR2_102870,
CPAR2_102880, CPAR2_102890, CPAR2_102930, CPAR2_102940, CPAR2_102960, CPAR2_103020, CPAR2_103030, CPAR2_103040, CPAR2_103070, CPAR2_103080, CPAR2_103110, CPAR2_103140, CPAR2_103150, CPAR2_103160, CPAR2_103180, CPAR2_103240, CPAR2_103260, CPAR2_103290, CPAR2_103310, CPAR2_103390, CPAR2_103420, CPAR2_103440, CPAR2_103450, CPAR2_103470, CPAR2_103490,
CPAR2_103510, CPAR2_103530, CPAR2_103540, CPAR2_103550, CPAR2_103620, CPAR2_103670, CPAR2_103790, CPAR2_103800, CPAR2_103810, CPAR2_103910, CPAR2_103920, CPAR2_103930, CPAR2_103940, CPAR2_103990, CPAR2_104040, CPAR2_104080, CPAR2_104090, CPAR2_104170, CPAR2_104180, CPAR2_104200, CPAR2_104210, CPAR2_104220, CPAR2_104230, CPAR2_104250, CPAR2_104310,
CPAR2_104440, CPAR2_104450, CPAR2_104460, CPAR2_104490, CPAR2_104630, CPAR2_104670, CPAR2_104730, CPAR2_104780, CPAR2_104800, CPAR2_104820, CPAR2_104860, CPAR2_104910, CPAR2_104930, CPAR2_104970, CPAR2_104980, CPAR2_105000, CPAR2_105060, CPAR2_105160, CPAR2_105200, CPAR2_105220, CPAR2_105250, CPAR2_105370, CPAR2_105440, CPAR2_105480, CPAR2_105520,
CPAR2_105530, CPAR2_105780, CPAR2_105790, CPAR2_105810, CPAR2_105870, CPAR2_105990, CPAR2_106010, CPAR2_106015, CPAR2_106030, CPAR2_106040, CPAR2_106060, CPAR2_106070, CPAR2_106080, CPAR2_106090, CPAR2_106120, CPAR2_106190, CPAR2_106200, CPAR2_106210, CPAR2_106280, CPAR2_106330, CPAR2_106340, CPAR2_106390, CPAR2_106420, CPAR2_106450, CPAR2_106470,
CPAR2_106520, CPAR2_106560, CPAR2_106600, CPAR2_106630, CPAR2_106640, CPAR2_106650, CPAR2_106670, CPAR2_106700, CPAR2_106800, CPAR2_106850, CPAR2_106890, CPAR2_106910, CPAR2_106970, CPAR2_106980, CPAR2_107020, CPAR2_107050, CPAR2_107070, CPAR2_107110, CPAR2_107150, CPAR2_107200, CPAR2_107250, CPAR2_107270, CPAR2_107290, CPAR2_107310, CPAR2_107350,
CPAR2_107380, CPAR2_107450, CPAR2_107460, CPAR2_107530, CPAR2_107570, CPAR2_107580, CPAR2_107660, CPAR2_107780, CPAR2_107790, CPAR2_107850, CPAR2_107900, CPAR2_107920, CPAR2_107930, CPAR2_107960, CPAR2_107980, CPAR2_107990, CPAR2_108020, CPAR2_108070, CPAR2_108120, CPAR2_108130, CPAR2_108140, CPAR2_108150, CPAR2_108170, CPAR2_108220, CPAR2_108230,
CPAR2_108320, CPAR2_108330, CPAR2_108390, CPAR2_108460, CPAR2_108470, CPAR2_108530, CPAR2_108540, CPAR2_108610, CPAR2_108700, CPAR2_108790, CPAR2_108900, CPAR2_108940, CPAR2_108950, CPAR2_109070, CPAR2_109110, CPAR2_109210, CPAR2_109230, CPAR2_109280, CPAR2_109430, CPAR2_109490, CPAR2_109510, CPAR2_109540, CPAR2_109545, CPAR2_109570, CPAR2_109600,
CPAR2_109690, CPAR2_109710, CPAR2_109740, CPAR2_109780, CPAR2_109800, CPAR2_109860, CPAR2_109910, CPAR2_109930, CPAR2_109940, CPAR2_109970, CPAR2_110060, CPAR2_110150, CPAR2_110160, CPAR2_110190, CPAR2_110200, CPAR2_110230, CPAR2_110240, CPAR2_110280, CPAR2_110350, CPAR2_110400, CPAR2_110410, CPAR2_110420, CPAR2_110430, CPAR2_110460, CPAR2_110490,
CPAR2_200010, CPAR2_200020, CPAR2_200030, CPAR2_200120, CPAR2_200150, CPAR2_200160, CPAR2_200170, CPAR2_200350, PGA1, CPAR2_200460, CPAR2_200480, CPAR2_200530, CPAR2_200560, CPAR2_200570, CPAR2_200580, CPAR2_200590, CPAR2_200610, CPAR2_200630, CPAR2_200660, CPAR2_200680, CPAR2_200690, UGA3, CPAR2_200840, CPAR2_200860, CPAR2_200870,
CPAR2_200890, CPAR2_201000, CPAR2_201010, CPAR2_201020, CPAR2_201030, CPAR2_201050, CPAR2_201080, CPAR2_201110, CPAR2_201120, CPAR2_201130, CPAR2_201140, CPAR2_201160, CPAR2_201170, CPAR2_201180, CPAR2_201190, CPAR2_201200, CPAR2_201210, CPAR2_201220, CPAR2_201270, CPAR2_201290, CPAR2_201350, CPAR2_201370, CPAR2_201410, CPAR2_201470, ERG2,
CPAR2_201500, CPAR2_201540, CPAR2_201550, CPAR2_201560, CPAR2_201650, CPAR2_201710, CPAR2_201740, CPAR2_201750, CPAR2_201760, CPAR2_201810, CPAR2_201900, CPAR2_201910, CPAR2_201940, CPAR2_201950, CPAR2_201960, CPAR2_201980, CPAR2_201990, CPAR2_202040, CPAR2_202050, CPAR2_202080, CPAR2_202090, CPAR2_202130, CPAR2_202190, CPAR2_202280, CPAR2_202300,
CPAR2_202350, CPAR2_202380, CPAR2_202460, CPAR2_202510, CPAR2_202540, CPAR2_202590, CPAR2_202640, CPAR2_202650, CPAR2_202760, CPAR2_202790, CPAR2_202890, CPAR2_202900, CPAR2_202920, CPAR2_203050, CPAR2_203060, CPAR2_203070, CPAR2_203150, CPAR2_203250, CPAR2_203330, CPAR2_203350, CPAR2_203440, CPAR2_203450, CPAR2_203550, CPAR2_203580, CPAR2_203630,
CPAR2_203640, CPAR2_203710, CPAR2_203720, CPAR2_203730, CPAR2_203760, CPAR2_203770, CPAR2_203780, CPAR2_203870, CPAR2_203880, CPAR2_203890, CPAR2_203910, CPAR2_203920, CPAR2_203960, CPAR2_204020, CPAR2_204090, CPAR2_204150, CPAR2_204160, CPAR2_204170, CPAR2_204180, CPAR2_204270, CPAR2_204290, CPAR2_204330, CPAR2_204380, CPAR2_204400, CPAR2_204410,
CPAR2_204420, CPAR2_204440, CPAR2_204450, CPAR2_204460, CPAR2_204490, CPAR2_204500, CPAR2_204510, CPAR2_204550, CPAR2_204580, CPAR2_204610, CPAR2_204620, CPAR2_204700, CPAR2_204770, CPAR2_204810, CPAR2_204830, HBT2, CPAR2_204860, CPAR2_204870, CPAR2_204890, CPAR2_204900, CPAR2_204950, CPAR2_204960, CPAR2_204990, CPAR2_205000, CPAR2_205010,
CPAR2_205020, CPAR2_205090, CPAR2_205120, CPAR2_205200, CPAR2_205290, CPAR2_205320, CPAR2_205370, CPAR2_205480, CPAR2_205520, CPAR2_205560, CPAR2_205680, CPAR2_205690, CPAR2_205720, CPAR2_205730, CPAR2_205740, CPAR2_205760, CPAR2_205770, CPAR2_205830, CPAR2_205840, CPAR2_205900, CPAR2_205980, CPAR2_206030, CPAR2_206040, CPAR2_206110, CPAR2_206130,
CPAR2_206240, CPAR2_206280, CPAR2_206370, CPAR2_206470, CPAR2_206560, CPAR2_206580, CPAR2_206620, CPAR2_206630, CPAR2_206680, CPAR2_206720, CPAR2_206750, CPAR2_206810, CPAR2_206830, CPAR2_206840, CPAR2_206910, CPAR2_206920, CPAR2_206950, CPAR2_206990, CPAR2_207000, CPAR2_207030, CPAR2_207040, CPAR2_207110, CPAR2_207120, CPAR2_207130, CPAR2_207180,
CPAR2_207220, CPAR2_207230, CPAR2_207240, CPAR2_207250, CPAR2_207260, CPAR2_207270, CPAR2_207330, CPAR2_207350, CPAR2_207380, CPAR2_207410, CPAR2_207470, CPAR2_207540, CPAR2_207600, CPAR2_207650, CPAR2_207740, CPAR2_207780, CPAR2_207790, CPAR2_207800, CPAR2_207810, CPAR2_207830, CPAR2_207840, CPAR2_207860, CPAR2_207870, CPAR2_207890, CPAR2_208020,
CPAR2_208030, CPAR2_208050, CPAR2_208070, CPAR2_208080, CPAR2_208090, CPAR2_208120, CPAR2_208130, CPAR2_208140, CPAR2_208210, CPAR2_208350, CPAR2_208360, CPAR2_208410, CPAR2_208450, CPAR2_208550, CPAR2_208760, CPAR2_208770, CPAR2_208780, CPAR2_208850, CPAR2_208880, CPAR2_208900, CPAR2_208910, CPAR2_208940, CPAR2_209010, CPAR2_209060, CPAR2_209070,
CPAR2_209100, CPAR2_209150, CPAR2_209210, CPAR2_209220, CPAR2_209250, CPAR2_209300, CPAR2_209330, CPAR2_209460, GWT1, CPAR2_209510, CPAR2_209560, CPAR2_209640, CPAR2_209770, CPAR2_209790, CPAR2_209830, CPAR2_209860, CPAR2_209870, CPAR2_209880, CPAR2_209890, CPAR2_209900, CPAR2_209910, CPAR2_209930, CPAR2_209960, CPAR2_209970, CPAR2_210050,
CPAR2_210060, CPAR2_210070, CPAR2_210080, CPAR2_210120, CPAR2_210240, CPAR2_210320, CPAR2_210330, CPAR2_210340, CPAR2_210345, CPAR2_210350, CPAR2_210360, CPAR2_210390, CPAR2_210480, CPAR2_210500, CPAR2_210510, CPAR2_210560, CPAR2_210570, CPAR2_210580, CPAR2_210600, CPAR2_210620, CPAR2_210630, CPAR2_210640, CPAR2_210670, CPAR2_210680, CPAR2_210750,
CPAR2_210780, CPAR2_210800, CPAR2_210810, CPAR2_210880, CPAR2_210940, CPAR2_211000, CPAR2_211010, CPAR2_211020, CPAR2_211060, CPAR2_211090, CPAR2_211240, CPAR2_211340, CPAR2_211430, CPAR2_211440, CPAR2_211480, CPAR2_211490, CPAR2_211510, CPAR2_211520, CPAR2_211530, CPAR2_211620, CPAR2_211640, CPAR2_211680, CPAR2_211720, CPAR2_211770, CPAR2_211820,
CPAR2_211890, CPAR2_211960, CPAR2_212020, CPAR2_212030, CPAR2_212040, CPAR2_212070, CPAR2_212090, CPAR2_212140, CPAR2_212180, CPAR2_212230, CPAR2_212240, CPAR2_212280, CPAR2_212310, CPAR2_212330, CPAR2_212380, CPAR2_212390, CPAR2_212400, CPAR2_212480, CPAR2_212490, CPAR2_212510, CPAR2_212550, CPAR2_212600, CPAR2_212610, CPAR2_212640, CPAR2_212670,
CPAR2_212690, CPAR2_212700, CPAR2_212720, CPAR2_212730, CPAR2_212760, CPAR2_212820, CPAR2_212860, CPAR2_212870, CPAR2_212880, CPAR2_212900, CPAR2_212960, OCT1, CPAR2_213050, CPAR2_213060, SOD4, CPAR2_213140, CPAR2_213180, CPAR2_213200, CPAR2_213280, CPAR2_213380, CPAR2_213390, CPAR2_213400, CPAR2_213450, CPAR2_213490, CPAR2_213510,
CPAR2_213530, CPAR2_213540, CPAR2_213630, CPAR2_213660, CPAR2_213720, CPAR2_213840, CPAR2_213850, CPAR2_213960, CPAR2_214020, CPAR2_214130, CPAR2_214150, CPAR2_214160, CPAR2_300020, CPAR2_300070, CPAR2_300200, CPAR2_300220, CPAR2_300310, CPAR2_300320, CPAR2_300350, CPAR2_300360, CPAR2_300380, CPAR2_300400, CPAR2_300410, CPAR2_300420, CPAR2_300470,
CPAR2_300520, CPAR2_300530, CPAR2_300570, CPAR2_300580, CPAR2_300600, CPAR2_300610, CPAR2_300620, CPAR2_300640, CPAR2_300660, CPAR2_300700, CPAR2_300740, CPAR2_300750, CPAR2_300780, CPAR2_300790, CPAR2_300800, CPAR2_300830, CPAR2_300900, CPAR2_300950, CPAR2_300960, CPAR2_301000, CPAR2_301090, CPAR2_301190, CPAR2_301220, CPAR2_301250, CPAR2_301300,
CPAR2_301320, CPAR2_301330, CPAR2_301380, CPAR2_301430, CPAR2_301440, CPAR2_301600, CPAR2_301620, CPAR2_301660, CPAR2_301720, CPAR2_301780, CPAR2_301790, CPAR2_301850, CPAR2_301880, CPAR2_301890, CPAR2_301910, CPAR2_302000, CPAR2_302050, CPAR2_302100, CPAR2_302120, CPAR2_302130, CPAR2_302200, CPAR2_302210, CPAR2_302250, CPAR2_302440, CPAR2_302450,
CPAR2_302510, CPAR2_302550, CPAR2_302555, CPAR2_302590, CPAR2_302620, CPAR2_302730, CPAR2_302750, CPAR2_302760, CPAR2_302770, CPAR2_302790, CPAR2_302890, CPAR2_302900, CPAR2_302940, CPAR2_303000, CPAR2_303010, CPAR2_303030, CPAR2_303130, CPAR2_303170, CPAR2_303240, CPAR2_303270, CPAR2_303280, CPAR2_303320, CPAR2_303330, CPAR2_303370, CPAR2_303410,
CPAR2_303470, CPAR2_303480, CPAR2_303520, CPAR2_303590, CPAR2_303690, CPAR2_303720, CPAR2_303750, CPAR2_303810, CPAR2_303830, CPAR2_303860, CPAR2_303900, CPAR2_303910, CPAR2_304050, CPAR2_304080, CPAR2_304110, CPAR2_304120, CPAR2_304160, CPAR2_304240, CPAR2_304250, CPAR2_304260, CPAR2_304330, CDR1B, CPAR2_400080, CPAR2_400100, CPAR2_400130,
CPAR2_400180, CPAR2_400190, CPAR2_400210, CPAR2_400230, CPAR2_400280, CPAR2_400330, CPAR2_400350, CPAR2_400360, CPAR2_400420, CPAR2_400440, CPAR2_400460, CPAR2_400500, CPAR2_400510, CPAR2_400530, CPAR2_400540, CPAR2_400610, CPAR2_400650, CPAR2_400670, CPAR2_400800, CPAR2_400820, CPAR2_400840, CPAR2_400850, CRH11, CPAR2_400870, CPAR2_400880,
CPAR2_400890, CPAR2_400970, CPAR2_401220, CPAR2_401320, CPAR2_401330, CPAR2_401340, CPAR2_401370, CPAR2_401450, CPAR2_401500, CPAR2_401540, CPAR2_401580, CPAR2_401590, BGL2, CPAR2_401640, CPAR2_401650, CPAR2_401680, CPAR2_401690, CPAR2_401730, CPAR2_401760, CPAR2_401920, CPAR2_401980, CPAR2_402080, CPAR2_402090, CPAR2_402120, CPAR2_402270,
CPAR2_402280, CPAR2_402400, CPAR2_402430, CPAR2_402520, CPAR2_402570, CPAR2_402590, CPAR2_402630, CPAR2_402690, CPAR2_402730, CPAR2_402770, CPAR2_402780, CPAR2_402830, CPAR2_402870, CPAR2_402940, CPAR2_402990, CPAR2_403000, CPAR2_403020, CPAR2_403150, CPAR2_403160, CPAR2_403190, CPAR2_403210, CPAR2_403220, CPAR2_403240, CPAR2_403260, CPAR2_403270,
CPAR2_403310, CPAR2_403340, CPAR2_403430, CPAR2_403450, CPAR2_403470, CPAR2_403500, CPAR2_403580, CPAR2_403610, CPAR2_403650, CPAR2_403670, CPAR2_403810, CPAR2_403830, CPAR2_403860, CPAR2_403880, CPAR2_403890, CPAR2_403910, CPAR2_403950, CPAR2_403960, CPAR2_404040, CPAR2_404110, CPAR2_404120, CPAR2_404170, CPAR2_404230, CPAR2_404240, CPAR2_404300,
CPAR2_404420, CPAR2_404520, CPAR2_404550, CPAR2_404570, CPAR2_404660, CPAR2_404690, CPAR2_404720, CPAR2_404970, CPAR2_405060, CPAR2_405070, CPAR2_405100, CPAR2_405150, CPAR2_405170, CPAR2_405230, CPAR2_405240, CPAR2_405270, CPAR2_405280, CPAR2_405340, CPAR2_405360, CPAR2_405480, CPAR2_405540, CPAR2_405550, CPAR2_405640, CPAR2_405650, CPAR2_405690,
CPAR2_405720, CPAR2_405810, CPAR2_405820, CPAR2_405840, CPAR2_405920, CPAR2_405960, CPAR2_406010, CPAR2_406050, CPAR2_406130, CPAR2_406200, CPAR2_406210, CPAR2_406220, CPAR2_406250, CPAR2_406270, CPAR2_406280, CPAR2_406370, CPAR2_406400, CPAR2_406420, OSC1, CPAR2_406460, CPAR2_406530, CPAR2_406550, CPAR2_406570, CPAR2_406650, CPAR2_406710,
CPAR2_406800, CPAR2_406810, CPAR2_406830, CPAR2_406840, CPAR2_406900, CPAR2_406910, CPAR2_406950, CPAR2_406970, CPAR2_407030, CPAR2_407040, CPAR2_407080, CPAR2_407100, CPAR2_407200.1, CPAR2_407230, CPAR2_407240, CPAR2_407250, CPAR2_407270, CPAR2_407290, CPAR2_407300, CPAR2_407310, CPAR2_407330, CPAR2_407380, CPAR2_407440, CPAR2_407460, CPAR2_407480,
CPAR2_407660, CPAR2_407710, CPAR2_407740, CPAR2_407810, CPAR2_407860, CPAR2_407870, CPAR2_407970, CPAR2_407980, CPAR2_500030, CPAR2_500070, CPAR2_500130, CPAR2_500140, CPAR2_500210, CPAR2_500250, CPAR2_500310, CPAR2_500380, CPAR2_500390, CPAR2_500470, CPAR2_500530, CPAR2_500550, CPAR2_500580, CPAR2_500610, CPAR2_500650, CPAR2_500680.1, CPAR2_500690,
CPAR2_500700, CPAR2_500730, CPAR2_500750, CPAR2_500760, CPAR2_500770, CPAR2_500870, CPAR2_500900, SAP10, CPAR2_501000, CPAR2_501030, CPAR2_501080, CPAR2_501100, CPAR2_501180, CPAR2_501190, CPAR2_501250, CPAR2_501370, CPAR2_501420, CPAR2_501440, CPAR2_501450, CPAR2_501460, CPAR2_501470, CPAR2_501490, CPAR2_501520, CPAR2_501530, CPAR2_501620,
CPAR2_501690, CPAR2_501720, CPAR2_501740, CPAR2_501760, CPAR2_501780, CPAR2_501850, CPAR2_502000, CPAR2_502010, CPAR2_502150, CPAR2_502220, CPAR2_502230, CPAR2_502270, CPAR2_502310, CPAR2_502320, CPAR2_502430, CPAR2_502460, CPAR2_502470, CPAR2_502490, CPAR2_502510, CPAR2_502550, CPAR2_502620, CPAR2_502640, CPAR2_502660, CPAR2_502690, CPAR2_502730,
CPAR2_502770, CPAR2_502790, CPAR2_502800, CPAR2_502810, CPAR2_502820, CPAR2_502840, CPAR2_502860, CPAR2_502870, CPAR2_502920, CPAR2_502970, CPAR2_502990, CPAR2_503070, CPAR2_503090, CPAR2_503180, UTR2, CPAR2_503250, CPAR2_503260, CPAR2_503310, CPAR2_503350, CPAR2_503380, CPAR2_503400, CPAR2_503410, CPAR2_503430, CPAR2_503460, CPAR2_503480,
CPAR2_503500, CPAR2_503560, CPAR2_503570, CPAR2_503600, CPAR2_503630, CPAR2_503670, CPAR2_503690, CPAR2_503700, CPAR2_503710, CPAR2_503750, CPAR2_503780, CPAR2_503810, CPAR2_503820, CPAR2_503830, CPAR2_503880, CPAR2_503950, CPAR2_503990, CPAR2_504050, CPAR2_504100, CPAR2_504120, CPAR2_504130, CPAR2_504200, CPAR2_504210, CPAR2_504220, CPAR2_600070,
CPAR2_600090, CPAR2_600150, CPAR2_600160, CPAR2_600170, CPAR2_600180, CPAR2_600190, CPAR2_600230, CPAR2_600250, CPAR2_600270, CPAR2_600280, CPAR2_600300, CPAR2_600310, CPAR2_600330, CPAR2_600350, CPAR2_600370, CPAR2_600400, CPAR2_600440, CPAR2_600480, CPAR2_600490, CPAR2_600510, CPAR2_600590, CPAR2_600600, CPAR2_600640, CPAR2_600660, CPAR2_600730,
CPAR2_600740, CPAR2_600770, CPAR2_600790, CPAR2_600860, CPAR2_600870, CPAR2_600890, CPAR2_600920, CPAR2_600930, CPAR2_600940, CPAR2_600970, CPAR2_600990, CPAR2_601000, CPAR2_601140, CPAR2_601160, CPAR2_601170, CPAR2_601190, CPAR2_601230, CPAR2_601270, CPAR2_601390, CPAR2_601490, CPAR2_601520, CPAR2_601600, CPAR2_601610, CPAR2_601620, CPAR2_601630,
CPAR2_601690, CPAR2_601710, CPAR2_601720, CPAR2_601730, CPAR2_601740, CPAR2_601750, CPAR2_601780, CPAR2_601790, CPAR2_601800, CPAR2_601820, CPAR2_601880, CPAR2_601910, CPAR2_601960, CPAR2_601970, CPAR2_602000, CPAR2_602010, CPAR2_602070, CPAR2_602090, CPAR2_602120, CPAR2_602200, CPAR2_602270, CPAR2_602320, CPAR2_602370, CPAR2_602410, CPAR2_602440,
CPAR2_602540, CPAR2_602560, CPAR2_602590, CPAR2_602610, CPAR2_602650, CPAR2_602710, CPAR2_602730, CPAR2_602740, CPAR2_602750, CPAR2_602760, CPAR2_602810, CPAR2_602830, CPAR2_602840, CPAR2_602860, CPAR2_602930, CPAR2_602960, CPAR2_602980, CPAR2_603000, CPAR2_603020, CPAR2_603050, SUN41, CPAR2_603120, CPAR2_603190, CPAR2_603200, CPAR2_603210,
CPAR2_603220, CPAR2_603280, CPAR2_603300, CPAR2_603320, CPAR2_603330, PGA59, CPAR2_603360, CPAR2_603400, CPAR2_603440, CPAR2_603450, CPAR2_603500, CPAR2_603530, CPAR2_603560, CPAR2_603610, CPAR2_603650, CPAR2_603690, CPAR2_603750, CPAR2_603780, CPAR2_603790, CPAR2_700010, CPAR2_700030, CPAR2_700080, CPAR2_700090, CPAR2_700170, CPAR2_700180,
CPAR2_700290, CPAR2_700300, CPAR2_700330, CPAR2_700370, CPAR2_700380, CPAR2_700390, CPAR2_700430, CPAR2_700440, CPAR2_700540, CPAR2_700590, CPAR2_700600, CPAR2_700610, CPAR2_700680, CPAR2_700810, CPAR2_700840, CPAR2_700850, CPAR2_700860, CPAR2_700900, CPAR2_700910, CPAR2_700950, CPAR2_700990, CPAR2_701050, CPAR2_701100, CPAR2_701120, CPAR2_701210,
CPAR2_701220, CPAR2_701250, CPAR2_701280, CPAR2_701290, CPAR2_701310, CPAR2_701390, CPAR2_701420, CPAR2_701480, CPAR2_701670, CPAR2_701680, CPAR2_701700, CPAR2_701720, CPAR2_701830, CPAR2_701840, CPAR2_701880, CPAR2_701900, CPAR2_701970, CPAR2_702070, CPAR2_702090, CPAR2_702150, CPAR2_702180, CPAR2_702200, CPAR2_702230, CPAR2_702310, CPAR2_702470,
CPAR2_702500, CPAR2_702530, CPAR2_702590, CPAR2_702600, CPAR2_702620, CPAR2_702630, CPAR2_702650, CPAR2_702690, SAP92, SAP91, CPAR2_702790, CPAR2_702920, CPAR2_702980, CPAR2_702990, CPAR2_703000, CPAR2_703030, CPAR2_703050, CPAR2_703100, CPAR2_703210, CPAR2_703240, CPAR2_703260, CPAR2_703270, CPAR2_703300, CPAR2_703310, CPAR2_703320,
CPAR2_703350, CPAR2_703360, CPAR2_703380, CPAR2_703410, CPAR2_703490, CPAR2_703500, CPAR2_703540, CPAR2_703570, CPAR2_703590, CPAR2_703600, CPAR2_703640, CPAR2_703670, CPAR2_703680, CPAR2_703730, CPAR2_703770, CPAR2_703780, CPAR2_703860, CPAR2_703880, CPAR2_703970, CPAR2_704030, CPAR2_704040, CPAR2_704060, CPAR2_704080, CPAR2_704100, CPAR2_704120,
CPAR2_704140, CPAR2_704150, CPAR2_704160, CPAR2_704200, CPAR2_704220, CPAR2_704260, CPAR2_704270, CPAR2_704280, CPAR2_704370, CPAR2_800030, CPAR2_800070, REP1, CPAR2_800090, CPAR2_800120, CPAR2_800130, CPAR2_800140, CPAR2_800160, CPAR2_800180, CPAR2_800200, CPAR2_800220, CPAR2_800230, CPAR2_800240, CPAR2_800250, CPAR2_800290, CPAR2_800330,
CPAR2_800340, CPAR2_800350, CPAR2_800360, CPAR2_800370, CPAR2_800380, CPAR2_800390, CPAR2_800500, CPAR2_800510, CPAR2_800520, CPAR2_800530, CPAR2_800540, CPAR2_800570, CPAR2_800610, CPAR2_800630, CPAR2_800720, CPAR2_800810, CPAR2_800820, CPAR2_800850, CPAR2_800860, CPAR2_800900, CPAR2_800910, CPAR2_800920, CPAR2_800930, CPAR2_800980, CPAR2_800990,
CPAR2_801010, CPAR2_801070, CPAR2_801120, CPAR2_801200, CPAR2_801220, CPAR2_801250, CPAR2_801270, CPAR2_801280, CPAR2_801310, CPAR2_801370, CPAR2_801480, CPAR2_801490, CPAR2_801510, CPAR2_801520, CPAR2_801550, CPAR2_801560, CPAR2_801570, CPAR2_801720, CPAR2_801770, CPAR2_801780, CPAR2_801800, CPAR2_801810, CPAR2_801840, CPAR2_801910, CPAR2_801970,
CPAR2_801990, CPAR2_802000, CPAR2_802030, CPAR2_802120, CPAR2_802200, CPAR2_802240, CPAR2_802250, CPAR2_802260, CPAR2_802270, CPAR2_802340, CPAR2_802350, CPAR2_802360, CPAR2_802410, CPAR2_802510, CPAR2_802570, CPAR2_802600, CPAR2_802610, CPAR2_802690, CPAR2_802700, CPAR2_802710, CPAR2_802780, CPAR2_802790, CPAR2_802890, CPAR2_802970, CPAR2_802990,
CPAR2_803140, CPAR2_803170, CPAR2_803190, CPAR2_803210, CPAR2_803240, CPAR2_803245, CPAR2_803280, CPAR2_803310, CPAR2_803350, CPAR2_803430, CPAR2_803450, CPAR2_803510, CPAR2_803590, CPAR2_803600, CPAR2_803620, CPAR2_803740, CPAR2_803750, CPAR2_803810, CPAR2_803820, CPAR2_803850, CPAR2_803980, CPAR2_804010, CPAR2_804020, CPAR2_804040, CPAR2_804050,
CPAR2_804070, CPAR2_804100, CPAR2_804110, CPAR2_804140, CPAR2_804150, CPAR2_804170, CPAR2_804250, CPAR2_804280, CPAR2_804290, CPAR2_804320, CPAR2_804330, CPAR2_804340, CPAR2_804360, CPAR2_804370, CPAR2_804460, CPAR2_804470, CPAR2_804540, CPAR2_804560, CPAR2_804590, CPAR2_804650, CPAR2_804720, CPAR2_804750, CPAR2_804760, CPAR2_804770, CPAR2_804800,
CPAR2_804850, CPAR2_804860, CPAR2_804950, CPAR2_805000, CPAR2_805010, CPAR2_805060, CPAR2_805180, CPAR2_805190, CPAR2_805200, CPAR2_805210, CPAR2_805340, CPAR2_805360, CPAR2_805420, CPAR2_805430, CPAR2_805450, CPAR2_805460, CPAR2_805530, CPAR2_805570, CPAR2_805600, CPAR2_805760, CPAR2_805840, CPAR2_805860, CPAR2_805920, CPAR2_805930, CPAR2_806010,
CPAR2_806040, CPAR2_806050, CPAR2_806070, CPAR2_806140, CPAR2_806160, CPAR2_806210, CPAR2_806280, CPAR2_806290, CPAR2_806310, CPAR2_806330, CPAR2_806340, CPAR2_806350, CPAR2_806390, CPAR2_806420, CPAR2_806440, CPAR2_806450, PIR1, CPAR2_806510, CPAR2_806520, CPAR2_806550, CPAR2_806630, CPAR2_806760, CPAR2_806830, CPAR2_806880, CPAR2_806890,
CPAR2_806940, CPAR2_807040, CPAR2_807080, CPAR2_807090, CPAR2_807110, CPAR2_807170, CPAR2_807190, CPAR2_807360, CPAR2_807490, CPAR2_807500, CPAR2_807510, CPAR2_807610, CPAR2_807620, CPAR2_807660, CPAR2_807690, CPAR2_807700, CPAR2_807710, CPAR2_807780, CPAR2_807810, CPAR2_807820, CPAR2_807870, CPAR2_807910, CPAR2_807920, CPAR2_807990, CPAR2_808060,
CPAR2_808070, CPAR2_808140, CPAR2_808350, CPAR2_808360, CPAR2_808370, CPAR2_808380, CPAR2_808390, CPAR2_808400, CPAR2_808410, CPAR2_808420, CPAR2_808490, CPAR2_808510, CPAR2_808570, CPAR2_808580, CPAR2_808590, CPAR2_808660, CPAR2_808700, CPAR2_808800, CPAR2_808820, CPAR2_808840, CPAR2_808850, CPAR2_808860, CPAR2_808960, CPAR2_808980, CPAR2_809010,
CPAR2_809060, CYC1, CapafMp02, CapafMp03, CapafMp03.1, CapafMp03.2, CapafMp05, CapafMp06, CapafMp06.1, CapafMp06.2, CapafMp06.3, CapafMp06.4, CapafMp09, CapafMp10, CapafMp11, CapafMp12, CapafMp13, CapafMp14, CapafMp15, CapafMr01, CapafMr02, DAC1, ECM331, ECM42, ERG11,

Regulon: CPAR2_402070 regulon
Systematic name: CPAR2_402070
